ITGB6 (Homo sapiens): relations recorded in Comparative Toxicogenomics Database
Pathway Commons computed the links between genes from records about chemicals. Many just mean that two genes share a chemical or a treatment in the cited papers.

ITGB6 has its expression controlled by EGF [PMID 24758408]; NOG [PMID 27188386]; PPARA [PMID 19710929]; TGFB1 [PMID 30165855].
ITGB6 is affected by 1-naphthyl isothiocyanate [PMID 21037076]; 17alpha-ethynylestradiol [PMID 26865667]; 17beta-estradiol [PMID 17404688, 20660070, 23019147, 24758408, 25321415, 30165855]; 2,3,7,8-tetrachlorodibenzodioxine [PMID 11007951, 22298810, 23152189, 33387578]; 2-palmitoylglycerol [PMID 37199045]; 4-hydroxynon-2-enal [PMID 12419474]; CGP 52608 [PMID 28238834]; Copper [PMID 30911355]; Glyphosate [PMID 31295307]; SB 203580 [PMID 21303922]; SB-202190 [PMID 21303922]; Zinc deficiency [PMID 16870260, 16979875, 19071009]; aflatoxin B1 [PMID 27153756]; aristolochic acid A [PMID 33212167]; benzo[a]pyrene [PMID 21569818, 21839799, 22178795, 22228805, 27901495]; bexarotene [PMID 17178900]; bis(2-ethylhexyl) phthalate [PMID 31163220]; bisphenol A [PMID 31601247]; bortezomib [PMID 20977926]; cadmium atom [PMID 35301059]; calcitriol [PMID 21592394]; chelator [PMID 30911355]; cisplatin [PMID 27392435]; cocaine [PMID 18000554]; cycloheximide [PMID 11007951, 21303922].
ITGB6 is affected by cyclosporin A [PMID 27989131]; dorsomorphin [PMID 27188386]; genistein [PMID 23019147, 26865667]; hydrogen peroxide [PMID 12419474]; manganese(II) chloride [PMID 27913844]; mercury dibromide [PMID 26272509, 27188386]; methylarsonous acid [PMID 23876855]; nickel atom [PMID 25583101]; paclitaxel [PMID 19682730]; perfluorooctanoic acid [PMID 37738295]; permethrin [PMID 37047231]; phenylmercury acetate [PMID 27188386]; phorbol 13-acetate 12-myristate [PMID 16979875]; pirinixic acid [PMID 19710929]; progesterone [PMID 17404688, 20660070]; silicon dioxide [PMID 25895662]; sodium arsenate [PMID 12727804]; sodium arsenite [PMID 12727804, 23876855, 25879800]; tert-butyl hydroperoxide [PMID 12419474]; testosterone [PMID 21592394]; titanium dioxide [PMID 19695317, 23557971]; trichostatin A [PMID 24935251]; valproic acid [PMID 24383497, 29154799]; zinc dichloride [PMID 16870260].
ITGB6 is in a complex with RORA.